Drug: Shiunkou
KEGG drug D06972

[Properties]
* Component: Lithospermum root, Japanese angelica root, Sesame oil, Lard, (White beeswax | Yellow beewax)

[Efficacy]
* Wound healing

[Classification]
* Therapeutic category of drugs in Japan > 5  Crude drugs and Chinese medicine formulations > 52  Traditional Chinese medicines > 520  Traditional Chinese medicines > 5200  Traditional Chinese medicines
* Classification of Japanese OTC drugs > Agents for integumentary system > 57 Analgesic, antipruritic, astringent, and anti-inflammatory remedies (incl. gel patches)
* Classification of Japanese OTC drugs > Kampo preparations > 78 Kampo formulas (210 formulas)
* Risk category of Japanese OTC drugs > Second-class OTC drugs > TCM formulas > Shiunkou
* Traditional Chinese Medicine in Japan > Formulas > Other formulas > Formulas for external use

[Comment]
* Therapeutic category: 5200
* Product: D06972<JP>

[Cross-references]
* PubChem: 51091314
